dGTP (cpd00241) in ModelSEED biochemistry

formula C10H12N5O13P3, charge -4, mass 504.0; SMILES Nc1nc2c(ncn2[C@H]2C[C@H](O)[C@@H](COP(=O)([O-])OP(=O)([O-])OP(=O)([O-])[O-])O2)c(=O)[nH]1; InChIKey HAAZLUGHYHWQIW-KVQBGUIXSA-J

Synonyms: 2'-Deoxyguanosine 5'-triphosphate; 2'-deoxy-5'-O-({[(phosphonatooxy)phosphinato]oxy}phosphinato)guanosine; 2'-deoxyguanosine 5'-triphosphate; 2'-deoxyguanosine 5'-triphosphate tetraanion; 2'-deoxyguanosine 5'-triphosphate(4-); 2'-deoxyguanosine-5'-triphosphate; Deoxyguanosine 5'-triphosphate; Deoxyguanosine triphosphate

KEGG C00286; MetaCyc DGTP; ChEBI 61429; BiGG dgtp

Formed in:
- ATP + dGDP <=> ADP + dGTP (rxn01353, EC 2.7.4.6)
- GTP + trdrd <=> H2O + dGTP + trdox (rxn05234, EC 1.17.4.2)
- PPi => dGTP (rxn05817, EC 2.7.7.7)
- GTP + flavodoxin (reduced) <=> H2O + dGTP + flavodoxin (oxidized) (rxn09236)
- dGTP [outside] <=> dGTP [inside] (rxn12648)
- GTP + thioredoxin-dithiol <=> H2O + dGTP + trdox (rxn13136)
- GTP + 2 H+ + Reduced-flavodoxins <=> H2O + dGTP + Oxidized-flavodoxins (rxn26474)
- H+ [outside] + dGTP [outside] <=> H+ [inside] + dGTP [inside] (rxn29863)
- GTP + 2 H+ + Reduced flavodoxin <=> H2O + dGTP + Oxidized flavodoxin (rxn32799)
- ATP + Deoxy-GDP <=> ADP + dGTP (rxn34066, EC 2.7.4.6)
- ADP [inside] + dGTP [outside] <=> ADP [outside] + dGTP [inside] (rxn34169)
- dGTP [outside] + dGDP [inside] <=> dGTP [inside] + dGDP [outside] (rxn34496)
- PPi + AMP + H+ => H2O + dGTP (rxn38853, EC 3.6.1.19)
- ADP + H+ + dCMP => dGTP + Deoxycytidine (rxn38867, EC 2.7.1.74)
- ADP + Phosphate + H+ => H2O + dGTP (rxn38902, EC 3.6.1.15)
- ADP + Phytyl diphosphate => dGTP + phytolmonophosphate (rxn38973, EC 2.7.4.-)
- H+ + dGDP => Pyruvate + dGTP (rxn42657)
- GTP + Formate + H+ => H2O + CO2 + dGTP (rxn53184)
- N(2)-(1-hydroxy-2-oxopropyl)-dGTP => dGTP + 2-Oxopropanal (rxn54245)
- N(2)-(1-hydroxy-2-oxoethyl)-dGTP => dGTP + Glyoxal (rxn54246)
- H2O + N(2)-(1-hydroxy-2-oxopropyl)-dGTP => H+ + dGTP + Lactate (rxn54253)
- H2O + N(2)-(1-hydroxy-2-oxoethyl)-dGTP => H+ + Glycolate + dGTP (rxn54254)
Consumed in:
- H2O + dGTP => PPi + H+ + dGMP (rxn01351, EC 3.6.1.-, 3.6.1.19)
- H2O + dGTP <=> Deoxyguanosine + Triphosphate (rxn01352, EC 3.1.5.1)
- Pyruvate + dGTP <=> Phosphoenolpyruvate + H+ + dGDP (rxn01354, EC 2.7.1.40)
- dGTP + Uridine <=> H+ + UMP + dGDP (rxn01370, EC 2.7.1.48)
- dGTP + Cytidine <=> CMP + H+ + dGDP (rxn01510, EC 2.7.1.48)
- 0.884 dATP + 0.6692 dGTP + 0.6684 dCTP + 0.8807 TTP <=> 3.1023 PPi + DNA (rxn05294)
- dGTP + Depurinated DNA <=> Deoxyribose triphosphate + DNA (rxn07226, EC 2.6.99.1)
- H2O + dGTP => Phosphate + H+ + dGDP (rxn09516, EC 3.6.1.15)
- NAD + dGTP <=> NADP + H+ + dGDP (rxn10058, EC 2.7.1.23)
- Adenosine + dGTP <=> AMP + H+ + dGDP (rxn10769)
- dGTP + Depurinated DNA <=> Deoxyribose triphosphate + DNA containing guanine (rxn11679, EC 2.6.99.1)
- 1.37 ATP + 0.298 dATP + 0.202 dGTP + 0.202 dCTP + 0.298 TTP <=> 1.37 ADP + 1.37 Phosphate + PPi + 0.3087 DNA (rxn12360)
- 3 H2O + dGTP => 3 Phosphate + 2 H+ + Deoxyguanosine (rxn13140)
- 100 H2O + 100 ATP + 27 dATP + 23 dGTP + 23 dCTP + 27 TTP <=> 100 ADP + 100 Phosphate + 100 PPi + 100 H+ + DNA, Shewanella oneidensis MR-1 (rxn13694)
- dGTP + Hydrogen oxide <=> 2 H+ + 8-oxo-7,8-dihydro-2'-dGTP (rxn21791)
- dGTP + Depurinated-DNA <=> Deoxyribose triphosphate + DNA-N (rxn24517, EC 2.6.99.1)
- dGTP => GTP (rxn30992)
- dGTP <=> PPi + dGTP_biomass (rxn31139)
- 0.246 ATP + 0.239 GTP + 0.259 CTP + 0.258 UTP + 0.254 dATP + 0.246 dGTP + 0.268 dCTP + 0.259 TTP <=> Nucleic_acids (rxn31599)
- dGTP <=> PPi + C00286_biomass (rxn31633)
- dGTP + Deoxycytidine <=> H+ + dCMP + dGDP (rxn36684, EC 2.7.1.74)
- dGTP + phytolmonophosphate <=> dGDP + Phytyl diphosphate (rxn37297, EC 2.7.4.-)
- H2O + dGTP => PPi + 2 H+ + cGMP (rxn38857, EC 3.6.1.19)
- H2O + dGTP + Ox-Thioredoxin <=> GTP + Red-Thioredoxin (rxn39246)
- dGTP + 2 Hydrogen oxide => H2O + H+ + 8-oxo-7,8-dihydro-2'-dGTP (rxn40973)
- 2 H2O + dGTP => 2 Phosphate + 2 H+ + dGMP (rxn43551)
- H+ + dGTP + Deoxyribonucleotide <=> dGDP + 2'-Deoxyribonucleoside diphosphate (rxn55200)
- dGTP + dGMP <=> 2 dGDP (rxn55203)
- dGTP + dTMP <=> dGDP + dTDP (rxn55204)
- dGTP + 2 Hydrogen oxide => H2O + H+ + 8-Oxo-dGTP (rxn57214)
- dGTP + DNA-containing-a-Apyrimidinic-Sites <=> Deoxyribose triphosphate + DNA-Guanines (rxn58966)